Organism: Bos taurus
Type: enzyme
General function: Involved in glutamate:sodium symporter activity

Associated metabolites
L-Glutamic acid; Malonic acid; D-Glutamic acid

Protein: Solute carrier family 1 member 2 (gene SLC1A2, UniProt A5HSH1, BMDBP02101)